GtfB, Adds N-acetylglucosamine or N-acylglucosamine to Hpg4 of the teicoplanin aglycone. (MITE MITE0000033; uniprot Q6ZZI3, genpept CAE53364.1)

Organism: Actinoplanes teichomyceticus
Cluster: Teicoplanin A2-1, Teicoplanin A2-2, Teicoplanin A2-3, Teicoplanin A2-4 (MIBiG BGC0000440)

Reaction 1: glycosylation. Substrate specificity is probably more general than depicted in the reaction SMARTS, but there is no precise information on substrate specificity. In order to avoid making the reaction too general, the complete backbone is included in the pattern.
  N[C@H]1C(=O)N[C@@H]2Cc3ccc(c(Cl)c3)Oc3cc4cc(c3O)Oc3ccc(cc3Cl)[C@@H](O)[C@@H]3NC(=O)[C@H](NC(=O)[C@@H]4NC(=O)[C@@H](NC2=O)c2cc(O)cc(c2)Oc2cc1ccc2O)c1ccc(O)c(c1)-c1c(O)cc(O)cc1[C@@H](C(=O)O)NC3=O => CCCC(=O)N[C@@H]1[C@@H](O)[C@H](O)[C@@H](COc2c3cc4cc2Oc2ccc(cc2Cl)[C@@H](O)[C@@H]2NC(=O)[C@H](NC(=O)[C@@H]4NC(=O)[C@H]4NC(=O)[C@@H](Cc5ccc(c(Cl)c5)O3)NC(=O)[C@H](N)c3ccc(O)c(c3)Oc3cc(O)cc4c3)c3ccc(O)c(c3)-c3c(O)cc(O)cc3[C@@H](C(=O)O)NC2=O)O[C@H]1O (UDP-N-butyryl-glucosamine as substrate.) [intermediate]
  reaction SMARTS: [#6:1]1:[#6:2]:[#6:77]2:[#6:78]:[#6:80](:[#6:81]:1-[#8:82]-[#6:83]1:[#6:84](-[#8:85]):[#6:34]3-[#8:35]-[#6:36]4:[#6:38](:[#6:39]:[#6:40](-[#6:41]-[#6@@:42]5\[#6:44](-[#7:45]-[#6@:46](\[#6:47](-[#7:48]-[#6@@:49](\[#6:50](-[#7:51]-[#6@@:52]6/[#6:57]7:[#6:58]:[#6:59](-[#6:66]8:[#6:67](-[#6@:71](-[#7:72]-[#6:74](/[#6@:75](-[#6@@:76]-2/[#8:3])-[#7:4]-[#6:6]-6=[#8:5])=[#8:73])/[#6:70](=[#8:69])-[#8:68]):[#6:62]:[#6:63](:[#6:64]:[#6:65]:8-[#8:60])-[#8:61]):[#6:54](:[#6:55]:[#6:56]:7)-[#8:53])=[#8:7])-[#6:32](:[#6:33]:3):[#6:31]:1)=[#8:8])-[#6:13]1:[#6:14]:[#6:15](-[#8:16]-[#6:21]2:[#6:22]:[#6:23](-[#6@:25](-[#6:27](-[#7:28]-5)=[#8:26])/[#7:24]):[#6:18]:[#6:19]:[#6:20]:2-[#8:17]):[#6:10]:[#6:11](:[#6:12]:1)-[#8:9])=[#8:43]):[#6:29]:[#6:30]:4)-[Cl:37])-[Cl:79]>>[#6:1]1:[#6:2]:[#6:77]2:[#6:78]:[#6:80](:[#6:81]:1-[#8:82]-[#6:83]1:[#6:84](-[#8:85]-[#6]/[#6@@]3-[#6@](-[#6@](/[#8])-[#6@](-[#6@@](-[#8]-3)/[#8])\[#7]-[#6](-[#6]-[#6]-[#6])=[#8])\[#8]):[#6:34]3-[#8:35]-[#6:36]4:[#6:38](:[#6:39]:[#6:40](-[#6:41]-[#6@@:42]5\[#6:44](-[#7:45]-[#6@:46](\[#6:47](-[#7:48]-[#6@@:49](\[#6:50](-[#7:51]-[#6@@:52]6/[#6:57]7:[#6:58]:[#6:59](-[#6:66]8:[#6:67](-[#6@:71](-[#7:72]-[#6:74](/[#6@:75](-[#6@@:76]-2/[#8:3])-[#7:4]-[#6:6]-6=[#8:5])=[#8:73])/[#6:70](=[#8:69])-[#8:68]):[#6:62]:[#6:63](:[#6:64]:[#6:65]:8-[#8:60])-[#8:61]):[#6:54](:[#6:55]:[#6:56]:7)-[#8:53])=[#8:7])-[#6:32](:[#6:33]:3):[#6:31]:1)=[#8:8])-[#6:13]1:[#6:14]:[#6:15](-[#8:16]-[#6:21]2:[#6:22]:[#6:23](-[#6@:25](-[#6:27](-[#7:28]-5)=[#8:26])/[#7:24]):[#6:18]:[#6:19]:[#6:20]:2-[#8:17]):[#6:10]:[#6:11](:[#6:12]:1)-[#8:9])=[#8:43]):[#6:29]:[#6:30]:4)-[Cl:37])-[Cl:79]
  evidence: In vitro assay; doi:10.1099/mic.0.26507-0, doi:10.1016/s1074-5521(04)00002-x
Reaction 2: glycosylation. Substrate specificity is probably more general than depicted in the reaction SMARTS, but there is no precise information on substrate specificity. In order to avoid making the reaction too general, the complete backbone is included in the pattern.
  N[C@H]1C(=O)N[C@@H]2Cc3ccc(c(Cl)c3)Oc3cc4cc(c3O)Oc3ccc(cc3Cl)[C@@H](O)[C@@H]3NC(=O)[C@H](NC(=O)[C@@H]4NC(=O)[C@@H](NC2=O)c2cc(O)cc(c2)Oc2cc1ccc2O)c1ccc(O)c(c1)-c1c(O)cc(O)cc1[C@@H](C(=O)O)NC3=O => CC(=O)N[C@@H]1[C@@H](Oc2c3cc4cc2Oc2ccc(cc2Cl)[C@@H](O)[C@@H]2NC(=O)[C@H](NC(=O)[C@@H]4NC(=O)[C@H]4NC(=O)[C@@H](Cc5ccc(c(Cl)c5)O3)NC(=O)[C@H](N)c3ccc(O)c(c3)Oc3cc(O)cc4c3)c3ccc(O)c(c3)-c3c(O)cc(O)cc3[C@@H](C(=O)O)NC2=O)[C@H](O)[C@@H](CO)O[C@H]1O (UDP-N-acetylglucosamine as substrate.) [intermediate]
  reaction SMARTS: [#6:1]1:[#6:2]:[#6:77]2:[#6:78]:[#6:80](:[#6:81]:1-[#8:82]-[#6:83]1:[#6:84](-[#8:85]):[#6:34]3-[#8:35]-[#6:36]4:[#6:38](:[#6:39]:[#6:40](-[#6:41]-[#6@@:42]5\[#6:44](-[#7:45]-[#6@:46](\[#6:47](-[#7:48]-[#6@@:49](\[#6:50](-[#7:51]-[#6@@:52]6/[#6:57]7:[#6:58]:[#6:59](-[#6:66]8:[#6:67](-[#6@:71](-[#7:72]-[#6:74](/[#6@:75](-[#6@@:76]-2/[#8:3])-[#7:4]-[#6:6]-6=[#8:5])=[#8:73])/[#6:70](=[#8:69])-[#8:68]):[#6:62]:[#6:63](:[#6:64]:[#6:65]:8-[#8:60])-[#8:61]):[#6:54](:[#6:55]:[#6:56]:7)-[#8:53])=[#8:7])-[#6:32](:[#6:33]:3):[#6:31]:1)=[#8:8])-[#6:13]1:[#6:14]:[#6:15](-[#8:16]-[#6:21]2:[#6:22]:[#6:23](-[#6@:25](-[#6:27](-[#7:28]-5)=[#8:26])/[#7:24]):[#6:18]:[#6:19]:[#6:20]:2-[#8:17]):[#6:10]:[#6:11](:[#6:12]:1)-[#8:9])=[#8:43]):[#6:29]:[#6:30]:4)-[Cl:37])-[Cl:79]>>[#6:1]1:[#6:2]:[#6:77]2:[#6:78]:[#6:80](:[#6:81]:1-[#8:82]-[#6:83]1:[#6:84](-[#8:85]\[#6@@]3-[#6@](-[#6@](\[#8])-[#8]-[#6@@](-[#6@]-3/[#8])\[#6]-[#8])/[#7]-[#6](-[#6])=[#8]):[#6:34]3-[#8:35]-[#6:36]4:[#6:38](:[#6:39]:[#6:40](-[#6:41]-[#6@@:42]5\[#6:44](-[#7:45]-[#6@:46](\[#6:47](-[#7:48]-[#6@@:49](\[#6:50](-[#7:51]-[#6@@:52]6/[#6:57]7:[#6:58]:[#6:59](-[#6:66]8:[#6:67](-[#6@:71](-[#7:72]-[#6:74](/[#6@:75](-[#6@@:76]-2/[#8:3])-[#7:4]-[#6:6]-6=[#8:5])=[#8:73])/[#6:70](=[#8:69])-[#8:68]):[#6:62]:[#6:63](:[#6:64]:[#6:65]:8-[#8:60])-[#8:61]):[#6:54](:[#6:55]:[#6:56]:7)-[#8:53])=[#8:7])-[#6:32](:[#6:33]:3):[#6:31]:1)=[#8:8])-[#6:13]1:[#6:14]:[#6:15](-[#8:16]-[#6:21]2:[#6:22]:[#6:23](-[#6@:25](-[#6:27](-[#7:28]-5)=[#8:26])/[#7:24]):[#6:18]:[#6:19]:[#6:20]:2-[#8:17]):[#6:10]:[#6:11](:[#6:12]:1)-[#8:9])=[#8:43]):[#6:29]:[#6:30]:4)-[Cl:37])-[Cl:79]
  evidence: In vitro assay; doi:10.1099/mic.0.26507-0, doi:10.1016/s1074-5521(04)00002-x
Reaction 3: glycosylation. Substrate specificity is probably more general than depicted in the reaction SMARTS, but there is no precise information on substrate specificity. In order to avoid making the reaction too general, the complete backbone is included in the pattern.
  N[C@H]1C(=O)N[C@@H]2Cc3ccc(c(Cl)c3)Oc3cc4cc(c3O)Oc3ccc(cc3Cl)[C@@H](O)[C@@H]3NC(=O)[C@H](NC(=O)[C@@H]4NC(=O)[C@@H](NC2=O)c2cc(O)cc(c2)Oc2cc1ccc2O)c1ccc(O)c(c1)-c1c(O)cc(O)cc1[C@@H](C(=O)O)NC3=O => N[C@@H]1[C@@H](Oc2c3cc4cc2Oc2ccc(cc2Cl)[C@@H](O)[C@@H]2NC(=O)[C@H](NC(=O)[C@@H]4NC(=O)[C@H]4NC(=O)[C@@H](Cc5ccc(c(Cl)c5)O3)NC(=O)[C@H](N)c3ccc(O)c(c3)Oc3cc(O)cc4c3)c3ccc(O)c(c3)-c3c(O)cc(O)cc3[C@@H](C(=O)O)NC2=O)[C@H](O)[C@@H](CO)O[C@H]1O (The substrate UDP-glucosamine might not be available as substrate in the cell naturally.) [intermediate]
  reaction SMARTS: [#6:1]1:[#6:2]:[#6:77]2:[#6:78]:[#6:80](:[#6:81]:1-[#8:82]-[#6:83]1:[#6:84](-[#8:85]):[#6:34]3-[#8:35]-[#6:36]4:[#6:38](:[#6:39]:[#6:40](-[#6:41]-[#6@@:42]5\[#6:44](-[#7:45]-[#6@:46](\[#6:47](-[#7:48]-[#6@@:49](\[#6:50](-[#7:51]-[#6@@:52]6/[#6:57]7:[#6:58]:[#6:59](-[#6:66]8:[#6:67](-[#6@:71](-[#7:72]-[#6:74](/[#6@:75](-[#6@@:76]-2/[#8:3])-[#7:4]-[#6:6]-6=[#8:5])=[#8:73])/[#6:70](=[#8:69])-[#8:68]):[#6:62]:[#6:63](:[#6:64]:[#6:65]:8-[#8:60])-[#8:61]):[#6:54](:[#6:55]:[#6:56]:7)-[#8:53])=[#8:7])-[#6:32](:[#6:33]:3):[#6:31]:1)=[#8:8])-[#6:13]1:[#6:14]:[#6:15](-[#8:16]-[#6:21]2:[#6:22]:[#6:23](-[#6@:25](-[#6:27](-[#7:28]-5)=[#8:26])/[#7:24]):[#6:18]:[#6:19]:[#6:20]:2-[#8:17]):[#6:10]:[#6:11](:[#6:12]:1)-[#8:9])=[#8:43]):[#6:29]:[#6:30]:4)-[Cl:37])-[Cl:79]>>[#6:1]1:[#6:2]:[#6:77]2:[#6:78]:[#6:80](:[#6:81]:1-[#8:82]-[#6:83]1:[#6:84](-[#8:85]\[#6@@]3-[#6@](-[#6@](\[#8])-[#8]-[#6@@](-[#6@]-3/[#8])\[#6]-[#8])/[#7]):[#6:34]3-[#8:35]-[#6:36]4:[#6:38](:[#6:39]:[#6:40](-[#6:41]-[#6@@:42]5\[#6:44](-[#7:45]-[#6@:46](\[#6:47](-[#7:48]-[#6@@:49](\[#6:50](-[#7:51]-[#6@@:52]6/[#6:57]7:[#6:58]:[#6:59](-[#6:66]8:[#6:67](-[#6@:71](-[#7:72]-[#6:74](/[#6@:75](-[#6@@:76]-2/[#8:3])-[#7:4]-[#6:6]-6=[#8:5])=[#8:73])/[#6:70](=[#8:69])-[#8:68]):[#6:62]:[#6:63](:[#6:64]:[#6:65]:8-[#8:60])-[#8:61]):[#6:54](:[#6:55]:[#6:56]:7)-[#8:53])=[#8:7])-[#6:32](:[#6:33]:3):[#6:31]:1)=[#8:8])-[#6:13]1:[#6:14]:[#6:15](-[#8:16]-[#6:21]2:[#6:22]:[#6:23](-[#6@:25](-[#6:27](-[#7:28]-5)=[#8:26])/[#7:24]):[#6:18]:[#6:19]:[#6:20]:2-[#8:17]):[#6:10]:[#6:11](:[#6:12]:1)-[#8:9])=[#8:43]):[#6:29]:[#6:30]:4)-[Cl:37])-[Cl:79]
  evidence: In vitro assay; doi:10.1099/mic.0.26507-0, doi:10.1016/s1074-5521(04)00002-x

References: doi:10.1099/mic.0.26507-0, doi:10.1016/s1074-5521(04)00002-x, doi:10.1021/ja0735857